Simplified overview of arginine and proline metabolism and its interacting pathways
Intrinsic and induced metabolic signatures underpin aluminum tolerance in bread wheat: a comparative metabolomics approach. Şükrü Serter Çatav, et al. Physiol Mol Biol Plants. 2025 Jul 22;31(6). PMC12314282, F8

A simplified overview of arginine and proline metabolism and its interacting pathways. The blue rectangles and circles indicate the metabolic pathways, while the purple font represents the enzymes. The metabolites shown in red were identified in this study. The scheme was generated according to the KEGG module database, Majumdar et al. (2016), and Xu et al. (2022a). ADC Arginine decarboxylase; ODC Ornithine decarboxylase; ACCS ACC synthase; ACCO ACC oxidase

Candidate Homo sapiens genes, from OCR of the figure and alias matching: AZIN2, GADL1, ODC1, UMPS, SLC25A21, ACCS, ACACA, BMS1, ACACB
